Pathway: pentose phosphate pathway
Organism: Citrobacter freundii

Class: Carbohydrate degradation

Sub-pathway: D-ribulose 5-phosphate from D-glucose 6-phosphate (oxidative stage)
Step 3 of 3: 6-phosphogluconate dehydrogenase, decarboxylating, gene gnd, UniProt P41583, EC 1.1.1.44
  6-phospho-D-gluconate + NADP(+) = D-ribulose 5-phosphate + CO2 + NADPH [RHEA:10116]
  Evidence for the pathway: by similarity
